Regulator: GLRX5
Type: protein
Organism: Homo sapiens
Identifier: Q86SX6
Protein name: Glutaredoxin-related protein 5, mitochondrial

Targets:
GLRX5 is a component of Mitochondrial BOLA1-GLRX5 iron-sulfur cluster assembly complex (complex). PMID 27532772
GLRX5 is a component of Mitochondrial BOLA3-GLRX5 iron-sulfur cluster assembly complex (complex). PMID 27532772